Reaction: H2O + Cellobiose 6'-phosphate <-> D-Glucose 6-phosphate + D-Glucose (SABIO-RK)

Escherichia coli: 6-phospho-beta-glucosidase (EC 3.2.1.86), chbF (P17411). Source: Cellobiose-6-phosphate hydrolase (CelF) of Escherichia coli: characterization and assignment to the unusual family 4 of glycosylhydrolases (PMID 10572139).
  - Cellobiose 6'-phosphate + H2O => D-Glucose + D-Glucose 6-phosphate; cofactor NAD+, Mn2+; rate law Michaelis-Menten; recombinant; pH 7.5, 37 °C; concentration(Mn2+) 0.001 M, concentration(NAD+) 0.001 M, concentration(unknown compound) 0.376 mg/ml, Vmax 2.9e-05 ± 8.333e-07 mol s^-1 g^-1, Km(Cellobiose 6'-phosphate) 0.0013 ± 9e-05 M, concentration(Cellobiose 6'-phosphate) 0.0005 to 0.004 M